Structure, Function and Inhibition of the Phosphoethanolamine Methyltransferases of the Human Malaria Parasites Plasmodium vivax and Plasmodium knowlesi
Structure, Function and Inhibition of the Phosphoethanolamine Methyltransferases of the Human Malaria Parasites Plasmodium vivax and Plasmodium knowlesi. Aprajita Garg, et al. Sci Rep. 2015;5:9064. PMC4357015, F1

PC, phosphatidylcholine; PE, phosphatidylethanolamine; PS: phosphatidylserine. The CDP-choline pathway is shown is black arrows and the SDPM pathway is gray arrows. Cho, choline; CDP, cytidine diphosphate; CDP-cho, CDP-choline; CCT: CTP:phosphocholine cytidylyltransferase; ECT: CTP:phosphoethanolamine cytidylyltransferase;Ser: serine; Etn: ethanolamine; CDP-Etn, CDP-ethanolamine; EK: ethanolamine kinase; CK: choline kinase; PSS: PS synthase; PSD: phosphatidylserine decarboxylase; ECT; CEPT: CDP-choline/ethanolamine: 1,2 diacylglycerol choline/ethanolamine phosphotransferase; SD: serine decarboxylase (SD gene is unknown).

Automatic matches of the figure's words to Homo sapiens gene names (unchecked): PSS, NHS, PC, PSD
